2'-N-Hydroxynocardicin C
KEGG compound C22982

[Properties]
* Formula: C23H26N4O9
* Exact mass: 502.1700
* Mol weight: 502.47

[Reactions]
* Nocardicin C + 2 Reduced ferredoxin + Oxygen + 2 H+ <=> 2'-N-Hydroxynocardicin C + 2 Oxidized ferredoxin + H2O (R13423, EC 1.14.15.43)
* 2'-N-Hydroxynocardicin C + 2 Reduced ferredoxin + Oxygen + 2 H+ <=> 2'-N,N-Dihydroxynocardicin C + 2 Oxidized ferredoxin + H2O (R13424, EC 1.14.15.43)

[Cross-references]
* PubChem: 505028090
